Reaction: CYP51 + Posaconazole <-> Enzyme-inhibitor complex (SABIO-RK)

Candida albicans: sterol 14alpha-demethylase (EC 1.14.14.154), ERG11 (P10613). Source: Structural analyses of Candida albicans sterol 14α-demethylase complexed with azole drugs address the molecular basis of azole-mediated inhibition of fungal sterol biosynthesis (PMID 28258218).
  - CYP51 + Posaconazole => Enzyme-inhibitor complex